ScnB, Cytochrome P450 (MITE MITE0000152; uniprot UPI00062E048D, genpept AKH82808.1)

Cofactors: Heme, Fe
Previously referenced retired MIBiG ID BGC0003035.

Reaction 1: biaryl bond formation. Installs biaryl crosslink between trp-trp
  CC[C@H](C)[C@H](NC(=O)[C@H](CCCNC(=N)N)NC(=O)[C@H](Cc1c[nH]c2ccccc12)NC(=O)[C@H](C)NC(=O)[C@@H](N)CCC(N)=O)C(=O)N[C@@H](Cc1c[nH]c2ccccc12)C(=O)O => CC[C@H](C)[C@@H]1NC(=O)[C@H](CCCNC(=N)N)NC(=O)[C@@H](NC(=O)[C@H](C)NC(=O)[C@@H](N)CCC(N)=O)Cc2c[nH]c3c(cccc23)-n2cc(c3ccccc32)C[C@@H](C(=O)O)NC1=O [intermediate]
  reaction SMARTS: [#6:1]-[#6:2]-[#6@@:3](-[#6@@:5](/[#6:46](-[#7:48]/[#6@:49](-[#6:60](=[#8:62])-[#8:61])-[#6:50]-[#6:51]1:[#6:59]2:[#6:54](:[#6:55]:[#6:56]:[#6:57]:[#6:58]:2):[nH:53]:[#6:52]:1)=[#8:47])-[#7:6]-[#6:7](\[#6@@:9](-[#7:17]-[#6:18](\[#6@@:20](-[#7:31]-[#6:32](-[#6@@:34](-[#7:36]-[#6:37](-[#6@:39](-[#6:41]-[#6:42]-[#6:43](=[#8:45])-[#7:44])\[#7:40])=[#8:38])\[#6:35])=[#8:33])-[#6:21]-[#6:22]1:[#6:30]2:[#6:25](:[#6:26]:[#6:27]:[#6:28]:[#6:29]:2):[nH:24]:[#6:23]:1)=[#8:19])-[#6:10]-[#6:11]-[#6:12]-[#7:13]-[#6:14](=[#7:16])-[#7:15])=[#8:8])/[#6:4]>>[#6:1]-[#6:2]-[#6@@:3](-[#6@:5]1/[#6:46](-[#7:48]/[#6@:49](-[#6:60](=[#8:62])-[#8:61])-[#6:50]-[#6:51]2:[#6:59]3:[#6:54](:[#6:55]:[#6:56]:[#6:57]:[#6:58]:3):[n&H0:53](-[#6&H0:26]3:[#6:27]:[#6:28]:[#6:29]:[#6:30]4:[#6:25]:3:[nH:24]:[#6:23]:[#6:22]:4-[#6:21]-[#6@:20](-[#7:31]-[#6:32](-[#6@@:34](-[#7:36]-[#6:37](-[#6@:39](-[#6:41]-[#6:42]-[#6:43](=[#8:45])-[#7:44])\[#7:40])=[#8:38])\[#6:35])=[#8:33])\[#6:18](=[#8:19])-[#7:17]-[#6@@:9](-[#6:10]-[#6:11]-[#6:12]-[#7:13]-[#6:14](=[#7:16])-[#7:15])\[#6:7](=[#8:8])-[#7:6]-1):[#6:52]:2)=[#8:47])/[#6:4]
  evidence: In vitro assay; doi:10.1002/anie.202311533

References: doi:10.1002/anie.202311533